Tricarboxylic acid cycle in Cereibacter sphaeroides (strain ATCC 17025 / ATH 2.4.3) (Rhodobacter sphaeroides)

Class: Carbohydrate metabolism

Sub-pathway: succinate from succinyl-CoA (ligase route)
Step 1 of 1: Succinate--CoA ligase [ADP-forming] subunit beta, gene sucC (Rsph17025_0079), UniProt A4WNM6, EC 6.2.1.5
  succinyl-CoA + ADP + phosphate => succinate + ATP + CoA [RHEA:17661]
  succinyl-CoA + GDP + phosphate => GTP + succinate + CoA [RHEA:22120]
  Cofactors: Mg(2+)
  Evidence for the pathway: by sequence model
